Pathway figure: Pathway network of the 22 TSGs based on GeneMANIA
Paper: Tumor suppressor genes and their underlying interactions in paclitaxel resistance in cancer therapy. Jia-Hui Xu, et al. Cancer Cell Int. 2016;16:13. PMC4761208, F5
Automatic matches of the figure's words to Homo sapiens gene names (unchecked): HEY, REST, APC, FADD, PTEN, PLK2, BAX, STK4

Caption: The pathway network of the 22 TSGs based on GeneMANIA. Pathway: Two gene products are linked if they participate in the same reaction within a pathway
